Dapagliflozin
KEGG drug group DG00122

[Class]
- Antidiabetic agent
- DG02044  Hypoglycemic agent
- DG01794  SGLT2 inhibitor
- Metabolizing enzyme substrate
- DG02924  UGT substrate
- DG03188  UGT1A9 substrate

[Members]
- D08897  Dapagliflozin (JAN/USAN/INN)
- D09763  Dapagliflozin propanediol (USAN); Dapagliflozin propylene glycolate hydrate (JAN)  <JP/US>

[Comment]
- ATC code: A10BK01
